# Folic acid
KEGG drug group DG00176

Members:
  D00070  Folic acid (JP18/USP/INN)  <JP/US>
  D07985  Folate sodium

Comment:
  ATC code: B03BB01 V04CX02
